Heteroglycan (cpd11975) in ModelSEED biochemistry

Synonyms: Heteropolysaccharide

KEGG C01923

Consumed in:
- GDP-mannose + Heteroglycan <=> GDP + 2-alpha-D-Mannosylheteroglycan (rxn06479, EC 2.4.1.48)
- GDP-mannose + Heteroglycan <=> GDP + 3-alpha-D-Mannosylheteroglycan (rxn06480, EC 2.4.1.48)